# TSPAN15
Organism: Homo sapiens
Protein name: Tetraspanin-15

Ligands in cell-cell communication lists:
1. ADAM10 (Disintegrin and metalloproteinase domain-containing protein 10): listed by CellTalkDB, Cellinker (via LIANA), LIANA consensus, NicheNet v2; PMID 23035126
2. APP (Amyloid-beta precursor protein): listed by CellTalkDB, LIANA consensus; PMID 28066176